Porphyrin and Chlorophyll Metabolism in an organism that the file does not name
Subsystem of OptFlux repository model iSR432, a genome-scale metabolic model of an organism that the file does not name. It holds 1 reaction.

- 2 S-Adenosyl-L-methionine + Uroporphyrinogen III → 2 S-Adenosyl-L-homocysteine + Dihydrosirohydrochlorin + H+ in the cytosol. uroporphyrinogenmethyltransferase (EC 2.1.1.107), no gene assigned.